GAS6: innate immunity interactions
Curated in InnateDB. Organism: Homo sapiens.

- AXL interacts with GAS6 (physical association). coimmunoprecipitation, glioblastoma cell line, PMID 7854420; surface plasmon resonance, PMID 8939948; surface plasmon resonance, PMID 12218057; solid phase assay, PMID 12218057; surface plasmon resonance, PMID 16362042
- GAS6 interacts with MERTK (physical association). surface plasmon resonance, PMID 9160883
- TYRO3 interacts with GAS6 (physical association). surface plasmon resonance, PMID 8939948